Cell-to-cell communication via plasmodesmata in vascular plants
Cell-to-cell communication via plasmodesmata in vascular plants. Iris Sevilem, et al. Cell Adh Migr. 2013 Jan 1;7(1):27-32. PMC3544782, F2

Figure 2. Bidirectional signaling pathway between the stele and the ground-tissue. SHR transcription occurs in the stele (1), after which the protein moves outwards from the stele to the endodermis to activate miRNA transcription together with SCR (2). The miRNAs move to the stele periphery (3) and downregulate PHB expression by targeting its mRNA transcripts for cleavage (4). Stele is highlighted in pink, endodermis in blue and cortex in yellow.
